Caption: A proposed model for TFA-mediated enhancement of ATP-induced apoptosis. ATP binding to the P2X7 receptor leads to the generation of ROS through the activation of NADPH oxidases, which subsequently induces the activation of the ASK1-p38 pathway, resulting in caspase-3 activation and apoptosis, as we have shown previously (). Meanwhile, TFAs promote extracellular ATP-induced p38 activation and apoptosis by potentiating activation of ASK1 mediated by CaMKII. The excessive apoptosis by TFAs may exceed the phagocytic capacity of macrophages, leading to the development of TFA-related disorders, including atherosclerosis.
Paper: trans-Fatty acids promote proinflammatory signaling and cell death by stimulating the apoptosis signal-regulating kinase 1 (ASK1)-p38 pathway. Yusuke Hirata, et al. J Biol Chem. 2017 May 19;292(20):8174-8185. PMC5437226, F8
Pathway figure: A proposed model for TFA-mediated enhancement of ATP-induced apoptosis
